nbas (ZFIN:ZDB-GENE-041014-367)
GO-CAM causal activity model. Organism: Danio rerio.

Annotated activities:
- nbas acts causally upstream of or within nuclear-transcribed mRNA catabolic process, nonsense-mediated decay [PMID 21227923]
- nbas acts causally upstream of or within chordate embryonic development [PMID 21227923]
- nbas acts causally upstream of or within embryonic viscerocranium morphogenesis [PMID 29929043]